Organism: Homo sapiens

Regulation collected from pathway and interaction resources:
FYN (Tyrosine-protein kinase Fyn) acts on [this gene product] [HPRD, PhosphoPoint, SPIKE; PMID 10945997, 16713569]
HCK (Tyrosine-protein kinase HCK) acts on [this gene product] [HPRD, PhosphoPoint, SPIKE; PMID 12029088, 17145710]
SRC (Proto-oncogene tyrosine-protein kinase Src) acts on [this gene product] [HPRD, PhosphoPoint, SPIKE; PMID 10945997, 16189514]
ABL1 (Tyrosine-protein kinase ABL1) acts on [this gene product] [HPRD, PhosphoPoint; PMID 10945997]
APBB1IP (Amyloid beta A4 precursor protein-binding family B member 1-interacting protein) activates [this gene product] [HPRD, KEGG; PMID 15469846]
LYN (Tyrosine-protein kinase Lyn) acts on [this gene product] [HPRD, PhosphoPoint; PMID 10945997]
MYC (Myc proto-oncogene protein) inhibits [this gene product] [SPIKE; PMID 17093053]
PRKACA (cAMP-dependent protein kinase catalytic subunit alpha) acts on [this gene product] [PhosphoSite; PMID 10945997]
PRKG1 (cGMP-dependent protein kinase 1) inhibits [this gene product] [SIGNOR; PMID 15066263]
RAPH1 (Ras-associated and pleckstrin homology domains-containing protein 1) activates [this gene product] [SIGNOR; PMID 20417104]
FOXP3 (Forkhead box protein P3) regulates transcription of [this gene product] [HTRIdb; PMID 20554955]
Phosphorylation at Ser160 by PRKACA [KEA; PMID 10945997]
Binding partners, no direction known: ABI3 [HuRI, IntAct; PMID 25416956, 29892012]; APBB1 [HINT, HPRD, SPIKE; PMID 10945997, 16055720, 16713569]; DNMBP [HPRD, Lit-BM-17; PMID 14506234]; FYB1 [HPRD, NetPath, SPIKE, Wang; PMID 10747096]; HTT [IntAct, Lit-BM-17; PMID 23275563, 32814053]; PFN2 [HINT, HPRD, SPIKE; PMID 10945997, 33961781, 16189514]; RAD51 [BioGRID, DOMINO, HINT, SPIKE; PMID 19725871, 21398369]; SEMA6A [ELM, HPRD; PMID 10993894]; SPTA1 [DOMINO, HPRD; PMID 16336193]; SPTAN1 [DOMINO, HINT, HPRD, Lit-BM-17, SPIKE; PMID 15656790, 16336193]; XIRP1 [ELM, LMPID; PMID 16631741]; ZYX [HINT, HuRI, IntAct; PMID 33961781, 32296183]

Intercellular roles and location: intracellular
SIGNOR pathways: Axon guidance
NetPath pathways: T Cell Receptor (TCR)

Target: EVL
Identifier: Q9UI08
Protein name: Ena/VASP-like protein